SPC24: pathway-derived functional interactions
Reactome functional interaction network. Organism: Homo sapiens.

SPC24 is acted on by [activation, catalysis, same complex, shared input] PLK1.
SPC24 is acted on by [catalysis] CCNB1, CCNB2, CDK1, ESPL1.
SPC24 is functionally linked, without direction, to [same complex, same reaction, shared input] CDC42, DIAPH2.
SPC24 is functionally linked, without direction, to [same complex, shared input] AHCTF1, AURKB, B9D2, BIRC5, BUB1, BUB1B, BUB3, CDC20, CDCA5, CDCA8, CENPA, CENPC, CENPE, CENPF, CENPH, CENPI, CENPK, CENPL, CENPM, CENPN, CENPO, CENPP, CENPQ, CENPS, CENPT, CENPU, CKAP5, CLASP1, CLASP2, CLIP1, DSN1, DYNC1H1, DYNC1I1, DYNC1I2, DYNC1LI1, DYNC1LI2, DYNLL1, DYNLL2, EML4, ERCC6L, INCENP, ITGB3BP, KIF18A, KIF2A, KIF2B, KIF2C, KNL1, KNTC1, MAD1L1, MAD2L1, MAPRE1, MIS12, NDC80, NDE1, NDEL1, NSL1, NUDC, NUF2, NUP107, NUP133, NUP160, NUP37, NUP43, NUP85, NUP98, PAFAH1B1, PDS5A, PDS5B, PMF1, PPP1CC, RAD21, RANBP2, RANGAP1, RCC2, RPS27, SEC13, SEH1L, SGO1, SGO2, SKA1, SKA2, SMC1A, SMC3, SPC25, SPDL1, STAG1, STAG2, TAOK1, WAPL, XPO1, ZW10, ZWILCH, ZWINT.